Pathway figure: Neuropeptide Y in body microenvironments and its potential application in therapies: a review
Paper: Regulation of neuropeptide Y in body microenvironments and its potential application in therapies: a review. Yan Zhang, et al. Cell Biosci. 2021;11:151. PMC8330085, F2

Caption: Neuroprotective effects of NPY. a NPY reduces calcium excess via activating potassium channels, inhibiting calcium channels, and inhibiting glutamate receptors, thereby avoiding mitochondrial dysfunction due to calcium excess, generating excessive ROS and ultimately causing neuronal death. b NPY induces autophagosome formation through the MAPK/ERK1/2 signalling pathway and stimulates lysosomes and phagocytic vesicles in cells to fuse into autolysosomes and remove harmful substances from the body
